Organism: Bacillus subtilis 168
Source: SubtiWiki

Genes in order:
1. pstS (BSU_24990): phosphate ABC transporter (binding protein)
2. pstC (BSU_24980): phosphate ABC transporter (permease)
3. pstA (BSU_24970): phosphate ABC transporter (permease)
4. pstBA (BSU_24960): phosphate ABC transporter (ATP-binding protein)
5. pstBB (BSU_24950): phosphate ABC transporter (ATP-binding protein)

Activated by: phoP
Sigma factor: sigA

Operon: pstS to pstBB operon
